Possible Homo sapiens genes, matched automatically to the figure's text: STEAP3, NCOA4, ACSL4, LPCAT3, POR

Caption: The driver mechanisms of ferroptosis. (A) The PUFA-PL synthesis pathway. (B) The iron metabolism pathway. (C) Reactive oxygen species (ROS). ACSL4, acyl-CoA synthetase long-chain family member 4; LPCAT3, lysophosphatidylcholine acyltransferase 3; ACC, acetyl-CoA carboxylase; ALOX, arachidonate lipoxygenase; POR, cytochrome P450 oxidoreductase; PL-OOH, lipid peroxides; PL-OO·, alkoxyl and peroxyl radicals; TFR1, transferrin receptor 1; STEAP3, six-transmembrane epithelial antigens of prostate 3; NCOA4, nuclear receptor activator 4; Mal-CoA, malonyl-coenzyme A; PUFA, polyunsaturated fatty acid; Ac-CoA, acetyl-coenzyme A
Paper: Mechanisms of Vitamins Inhibiting Ferroptosis. Meng Zhang, et al. Antioxidants (Basel). 2024 Dec;13(12). PMC11673384, F1
Pathway figure: Driver mechanisms of ferroptosis
